Reaction: 13-desoxypaxilline,NADPH:oxygen oxidoreductase
KEGG reaction R10359

Equation:
13-Desoxypaxilline + NADPH + H+ + Oxygen <=> Paxilline + NADP+ + H2O

Compounds:
- H2O (C00001, H2O)
- NADPH (C00005, C21H30N7O17P3)
- NADP+ (C00006, C21H29N7O17P3)
- Oxygen (C00007, O2)
- H+ (C00080, H)
- Paxilline (C13782, C27H33NO4)
- 13-Desoxypaxilline (C20531, C27H33NO3)

Substrate-product pairs:
- NADPH / NADP+ (RC00001)
- Paxilline / 13-Desoxypaxilline (RC03138)

Pathways:
- Indole diterpene alkaloid biosynthesis (map00403)
- Biosynthesis of secondary metabolites (map01110)

Enzymes:
- (EC 1.14.13.-)

Orthologs:
- cytochrome P450 monooxygenase (PAXQ, ATMQ, K18389)

Comment:
- cytochrome P450 monooxygenase, PaxQ
